LAMP1
Organism: Homo sapiens
Protein name: Lysosome-associated membrane glycoprotein 1

Ligands in cell-cell communication lists:
AMELX (Amelogenin, X isoform): listed by Baccin 2019 (via LIANA), CellTalkDB, Cellinker (via LIANA), LIANA consensus, LRdb, NicheNet v2, OmniPath ligrecextra, Ramilowski 2015, connectomeDB2020, iTALK; secreted ligand; literature supported; PMID 20382373
AMELY (Amelogenin, Y isoform): listed by Baccin 2019 (via LIANA), Cellinker (via LIANA), LIANA consensus, LRdb, NicheNet v2, OmniPath ligrecextra, Ramilowski 2015, connectomeDB2020, iTALK; secreted ligand; literature supported; PMID 20382373
FAM3C (Protein FAM3C): listed by CellPhoneDB (via LIANA), CellTalkDB, LIANA consensus, NicheNet v2; PMID 32103204
VSTM1 (V-set and transmembrane domain-containing protein 1): listed by CellPhoneDB (via LIANA), LIANA consensus, NicheNet v2